De novo Comparative Transcriptome Analysis of Acremonium chrysogenum: High-Yield and Wild-Type Strains of Cephalosporin C Producer
De novo Comparative Transcriptome Analysis of Acremonium chrysogenum: High-Yield and Wild-Type Strains of Cephalosporin C Producer. Yan Liu, et al. PLoS One. 2014;9(8):e104542. PMC4131913, F1

The schematic representation shows the genes and proteins involved in the biosynthesis of Cephalosporin C. ACV:(-L-α-aminodipyl)-L-cysteinyl-D-valine, IPN:Isopenicillin N, DAC;deactycephalosporin C, CPC:cephalosporin C.

Candidate Homo sapiens genes, from OCR of the figure and alias matching: ITPR1, AADAC
